TRGC1
Organism: Homo sapiens
Identifier: P0CF51
Protein name: T cell receptor gamma constant 1

Regulation collected from pathway and interaction resources:
Binding partners, no direction known: TRDC [HINT, InnateDB; PMID 38657677, 24076636]

Intercellular roles and location: cell surface, extracellular, plasma membrane, plasma membrane transmembrane, receptor, transmembrane